# Tenm2+Flrt3
Organism: Mus musculus

Receptors in cell-cell communication lists:
Adgrl1 (Adhesion G protein-coupled receptor L1): listed by CellChatDB v2; ADGRL signalling; cell-cell contact; PMID 25728924, 34022279, 27091502, 35907405
Adgrl2 (Adhesion G protein-coupled receptor L2): listed by CellChatDB v2; ADGRL signalling; cell-cell contact; PMID 25728924, 34022279, 27091502, 35907405